Amino acid conjugation of benzoic acid
Rattus norvegicus pathway, WikiPathways WP1287
This pathway was inferred from Homo sapiens pathway WP521(r29685)] with a 50% conversion rate.
Classified as: amino acid metabolic pathway

Despite being the first conjugation reaction demonstrated in humans, amino acid conjugation as a route of metabolism of xenobiotic carboxylic acids is not well characterised. This is principally due to the small number and limited structural diversity of xenobiotic substrates for amino acid conjugation. Unlike CYP and uridine 5′-diphosphate glucuronosyltransferase, which are localised in the endoplasmic reticulum, the enzymes of amino acid conjugation reside in mitochondria. Unique among drug metabolism pathways, amino acid conjugation involves initial formation of a xenobiotic acyl-CoA thioester that is then conjugated principally with glycine in humans. Exogenously administered benzoic acid is metabolised to hippuric acid with a conjugation reaction in humans (as discovered in the first metabolism study in humans).

Interactions (the order is not curated; it follows the arrows of the diagram):
1. Benzoic acid -> Benzoic acid AMP ester
2. Benzoic acid AMP ester -> AMP
3. Benzoic acid AMP ester -> Benzoyl-CoA
4. Benzoyl-CoA -> Coenzyme A
5. Benzoyl-CoA -> hippuric acid (stimulated by Glyat:GLYATL2:GLYATL1 complex)
6. ATP is linked to Phosphate
7. Acetyl CoA -> Benzoyl-CoA
8. glycine -> hippuric acid

Genes and proteins (4): Glyat, Glyatl2, Acss2, Glyatl1

Metabolites: hippuric acid, Coenzyme A, Phosphate, Acetyl CoA, glycine, ATP, Benzoic acid, Benzoyl-CoA, AMP, Benzoic acid AMP ester